Rock2 (Rho-associated coiled-coil containing protein kinase 2)
Rattus norvegicus, PhosphoSitePlus kinase-substrate dataset

Notation: residue and position, then seven residues on each side, with modifiable residues in lower case

Substrates (5):
- Dpysl2 (dihydropyrimidinase-like 2): T555 DNIPRRTtQRIVAPP (in vivo, human kinase)
- Ppp1r12a (protein phosphatase 1, regulatory subunit 12A): S854 RPREKRRstGVSFWT (in vivo); T697 ARQSRRstQGVTLTD (in vivo); S854 RPREKRRstGVSFWT (in vitro, human kinase)
- Mfn2 (mitofusin 2): S442 AEEIRRLsVLVDEYQ (in vivo, human kinase)
- Clcn3 (Cl-/H+ antiporter 3): T532 LGGVTRMtVSLVVIV in Voltage_CLC (in vivo)
- Rock2 (Rho-associated coiled-coil containing protein kinase 2): T414 QLPFIGFtYFRENLL (in vitro)
